Titin (gene TTN, UniProt Q8WZ42, HMDBP08825, locus 2q31); also called Connectin, Rhabdomyosarcoma antigen MU-RMS-40.14

Organism: Homo sapiens
EC: 2.7.11.1
Location: Nucleus; Cytoplasm (Probable)
General function: Involved in nucleic acid binding
Specific function: Key component in the assembly and functioning of vertebrate striated muscles. By providing connections at the level of individual microfilaments, it contributes to the fine balance of forces between the two halves of the sarcomere. The size and extensibility of the cross-links are the main determinants of sarcomere extensibility properties of muscle. In non-muscle cells, seems to play a role in chromosome condensation and chromosome segregation during mitosis. Might link the lamina network to chromatin or nuclear actin, or both during interphase
Domains: Pkinase (PF00069), I-set (PF07679), fn3 (PF00041), PPAK (PF02818), Titin_Z (PF09042)

Associated metabolites:
Magnesium

Gene Ontology:
Component: cell part; intracellular
Function: protein tyrosine kinase activity; small gtpase regulator activity; gtpase regulator activity; nucleoside-triphosphatase regulator activity; protein serine/threonine kinase activity; protein kinase activity; enzyme regulator activity; ras guanyl-nucleotide exchange factor activity; rho guanyl-nucleotide exchange factor activity; kinase activity; binding; catalytic activity; transferase activity; transferase activity, transferring phosphorus-containing groups; nucleoside binding; purine nucleoside binding; adenyl nucleotide binding; adenyl ribonucleotide binding; atp binding
Process: cellular metabolic process; regulation of rho protein signal transduction; regulation of ras protein signal transduction; regulation of biological process; phosphate metabolic process; metabolic process; regulation of small gtpase mediated signal transduction; regulation of signal transduction; regulation of cell communication; regulation of cellular process; biological regulation; protein amino acid phosphorylation; phosphorus metabolic process; phosphorylation

References:
PMID 15815621, PMID 15489334, PMID 17924679, PMID 18187866, PMID 17525332, PMID 17974005, PMID 17287340, PMID 17053785, PMID 17344846, PMID 9804419, PMID 14583192, PMID 11717165, PMID 7569978, PMID 10850961, PMID 8937992, PMID 7819249, PMID 10051295, PMID 12785098, PMID 8351016, PMID 1582406, PMID 8404852, PMID 9645487, PMID 12482578, PMID 12432079, PMID 12444090, PMID 14676215, PMID 15967462, PMID 16410549, PMID 16537787, PMID 7613868, PMID 9782056, PMID 11525170, PMID 16407954, PMID 10462489, PMID 12145747, PMID 11846417, PMID 11788824, PMID 12891679, PMID 16465475, PMID 15802564, PMID 17444505